Fbxw8-Grasp65 complex
Rattus norvegicus, CORUM

The authors identified the Golgi protein Grasp65 as a novel and physiologically relevant substrate of Cul7(Fbxw8) in organizing the normal organelle structure of the Golgi complex and for the elaboration of dendrites in neurons.

Synonyms: Fbxw8-Gorasp1 complex
Functions: dendrite morphogenesis; Golgi organization; Golgi apparatus
Cell line: cortical neurons
Purification: coimmunoprecipitation
Reference: PMID 21572988

Subunits (2):
- Fbxw8 (F-box and WD repeat domain containing 8): F-box/WD repeat-containing protein 8
- Gorasp1 (golgi reassembly stacking protein 1): Golgi reassembly-stacking protein 1
